Pathway: selenocysteinyl-tRNA(Sec) biosynthesis
Organism: Clostridium perfringens (strain 13 / Type A)

Class: Aminoacyl-tRNA biosynthesis

Sub-pathway: L-seryl-tRNA(Sec) from L-serine and tRNA(Sec)
Step 1 of 1: Serine--tRNA ligase, gene serS (CPE0014), UniProt Q8XPE9, EC 6.1.1.11
  tRNA(Ser) + L-serine + ATP = L-seryl-tRNA(Ser) + AMP + diphosphate + H(+) [RHEA:12292]
  tRNA(Sec) + L-serine + ATP = L-seryl-tRNA(Sec) + AMP + diphosphate + H(+) [RHEA:42580]
  Location: Cytoplasm
  Evidence for the pathway: by sequence model

Sub-pathway: selenocysteinyl-tRNA(Sec) from L-seryl-tRNA(Sec) (bacterial route)
Step 1 of 1: L-seryl-tRNA(Sec) selenium transferase, gene selA (CPE2117), UniProt Q8XIK2, EC 2.9.1.1
  L-seryl-tRNA(Sec) + selenophosphate + H(+) = L-selenocysteinyl-tRNA(Sec) + phosphate [RHEA:22728]
  Cofactors: pyridoxal 5'-phosphate
  Location: Cytoplasm
  Evidence for the pathway: by sequence model
